Pathway figure: Synthetic lethal pathway: dual pathways
Paper: Development of synthetic lethality in cancer: molecular and cellular classification. Shijie Li, et al. Signal Transduct Target Ther. 2020;5:241. PMC7573576, F3
Automatic matches of the figure's words to Homo sapiens gene names (unchecked): ATM, BRCA1, PARP1

Caption: Synthetic lethal pathway: dual pathways. a Dual pathway concept. (i) Pathways 1 and 2 perform the same function to maintain cell survival. (ii) Abnormality (mutation, overexpression, or inhibited) of two or more genes in only one pathway keeps the cell viability. On the contrary, two or more genes on two pathways in abnormal conditions would cause synthetic lethal interactions. b Examples of HR and NHEJ pathways. (i) When DSBs occur in normal cells, BRCA1 is normally expressed and is recruited to sites of breaks, which interacts with 53BP1 to inhibit 53BP1 on the CTIP/MRN complex that promotes end processing to allow HR-mediated repair in S and G2 phases. Whereas in the G0/G1 phase, BRCA1 is silent and 53BP1 is recruited to DSBs to restrain CTIP/MRN activity, which inhibits HR and promotes the classic-NHEJ pathway. (ii) In BRCA-mutated tumors, BRCA1 is not present in S/G2-phase and 53BP1 inhibits CTIP/MRN function, leading to impaired end processing of the breaks, suppression of HR, and promotion of the alternative-NHEJ pathway. In this condition, tumors could still rely on the alternative-NHEJ pathway to repair DSBs and survive. (iii) Use of PARP (a functional gene in the NHEJ pathway) inhibitors will cause synthetic lethality in BRCA-mutated cancers. Star shape of genes represents a mutation; syringe represents inhibitors; viable cells are depicted as ovals; and inviable cells are depicted as random shapes
